Organism: Pseudomonas paraeruginosa PA7
EC: 1.4.3.5
Copies in the complex: 2

## Function
Catalyzes the oxidation of either pyridoxine 5'-phosphate (PNP) or pyridoxamine 5'-phosphate (PMP) into pyridoxal 5'-phosphate (PLP).

Enzyme or complex: Pyridoxine 5'-phosphate oxidase (Pyridoxine/pyridoxamine 5'-phosphate oxidase, pdxH, UniProt A6V9E9)